Pathway: L-leucine biosynthesis
Organism: Bifidobacterium longum (strain DJO10A)

Class: Amino-acid biosynthesis

Sub-pathway: L-leucine from 3-methyl-2-oxobutanoate
Step 2 of 4: 3-isopropylmalate dehydratase large subunit, gene leuC (BLD_1596), UniProt B3DPI2, EC 4.2.1.33
  (2R,3S)-3-isopropylmalate = (2S)-2-isopropylmalate [RHEA:32287]
  Cofactors: [4Fe-4S] cluster
  Evidence for the pathway: by sequence model
Step 2 of 4: 3-isopropylmalate dehydratase small subunit, gene leuD (BLD_1597), UniProt B3DPI3, EC 4.2.1.33
  (2R,3S)-3-isopropylmalate = (2S)-2-isopropylmalate [RHEA:32287]
  Evidence for the pathway: by sequence model
Step 3 of 4: 3-isopropylmalate dehydrogenase, gene leuB (BLD_0981), UniProt B3DTF8, EC 1.1.1.85
  (2R,3S)-3-isopropylmalate + NAD(+) = 4-methyl-2-oxopentanoate + CO2 + NADH [RHEA:32271]
  Cofactors: Mg(2+), Mn(2+)
  Location: Cytoplasm
  Function: Catalyzes the oxidation of 3-carboxy-2-hydroxy-4-methylpentanoate (3-isopropylmalate) to 3-carboxy-4-methyl-2-oxopentanoate. The product decarboxylates to 4-methyl-2 oxopentanoate.
  Evidence for the pathway: by sequence model
